Organism: Plasmodium falciparum
Category: Metabolite Pathway / Drug Action

Proteins
Hemoglobin subunit alpha; Hemoglobin subunit beta; V-type proton ATPase catalytic subunit A

Genes in the diagram
HDP, PMI, PMII, vapA

Compounds and other labels in the diagram
Adenosine diphosphate; Adenosine triphosphate; Amino acids; Hydrogen Ion; Hydroxychloroquine; L-amino acid; Phosphate; Protein; Quinine; Water

Description
Hydroxychloroquine is an antimalarial medication used to treat uncomplicated cases of malaria and for chemoprophylaxis in specific regions. Also a disease modifying anti-rheumatic drug (DMARD) indicated for treatment of rheumatoid arthritis and lupus erythematosus. Hydroxychloroquine is an aminoquinoline like chloroquine. Hydroxychloroquine is not effective against malaria in areas where chloroquine resistance has been reported. Hydroxychloroquine is also used for the prophylaxis of malaria in regions where chloroquine resistance is unlikely. It was developed during World War II as a derivative of quinacrine with less severe side effects. The FDA emergency use authorization for hydroxychloroquine and chloroquine in the treatment of COVID-19 was revoked on 15 June 2020. The exact mechanisms of hydroxychloroquine are unknown. It has been shown that hydroxychloroquine accumulates in the lysosomes of the malaria parasite, raising the pH of the vacuole. This activity interferes with the parasite's ability to proteolyse hemoglobin, preventing the normal growth and replication of the parasite. Altering the pH of the lysozomes also reduces low affinity self antigen presentation in autoimmue diseases and interferes with the ability of plasmodia to proteolyse hemoglobin for their energy requirements. It can also inhibit heme polymerase which causes an accumulation of toxic heme or ferriprotoporphyrin IX in the vacuole of the malaria cell. This leads to cell and parasite death.

References
PMID 8278823, PMID 19188392, PMID 8803904, PMID 29438998, PMID 1474861, PMID 29126136, PMID 7448866, PMID 6244294, PMID 6452630, PMID 1019344, PMID 6254664, PMID 16175509

Pathway: Hydroxychloroquine Action Pathway (SMP0125867, PW127439)